Pathway figure: Hh and Wnt signaling pathways
Paper: Controlling Destiny through Chemistry: Small-Molecule Regulators of Cell Fate. Ari J. Firestone, et al. ACS Chem Biol. 2010 Jan 15;5(1):15-34. PMC2807212, Figure 2
Automatic matches of the figure's words to Homo sapiens gene names (unchecked): HHAT, PTCH1, SMO, SUFU, APC, CTNNB1

Caption: Hh and Wnt signaling pathways. Signaling proteins associated with Hh (a) and Wnt (b) pathway regulation are shown. Components or processes that currently can be targeted by small molecules to achieve selective pathway control are labeled with green (agonist) and red (antagonist) hexagons. Direct small molecule−protein interactions are depicted when known.
